Pathway figure: Schematic depicting the signaling pathway ROS/PARP/TRPM2 that causes SiNPs-induced lung inflammation in mice
Paper: Advancements in Nanoporous Materials for Biomedical Imaging and Diagnostics. Nargish Parvin, et al. J Funct Biomater. 2024 Aug;15(8). PMC11355545, F8
Possible Homo sapiens genes, matched automatically to the figure's text: MICE, TRPM2, PARG, SQSTM1

Caption: Schematic depicting the signaling pathway ROS/PARP/TRPM2 that causes SiNPs-induced lung inflammation in mice. Reprinted with permission from Ref. [98] https://doi.org/10.1186/s12989-020-00353-3
